EC 1.1.1.4: (R,R)-butanediol dehydrogenase

Reaction catalysed:
- (R,R)-butane-2,3-diol + NAD(+) = (R)-acetoin + NADH + H(+)
Other names: (R)-2,3-butanediol dehydrogenase; (R)-diacetyl reductase; 1-amino-2-propanol dehydrogenase; 1-amino-2-propanol oxidoreductase; 2,3-butanediol dehydrogenase; aminopropanol oxidoreductase; butyleneglycol dehydrogenase; butylene glycol dehydrogenase; D-(-)-butanediol dehydrogenase; D-1-amino-2-propanol:NAD(2) oxidoreductase; D-1-amino-2-propanol dehydrogenase; D-aminopropanol dehydrogenase; D-butanediol dehydrogenase; diacetyl (acetoin) reductase
Comments:
- Also converts diacetyl into acetoin with NADH as reductant.
Class: Oxidoreductases (EC 1.-.-.-) > Acting on the CH-OH group of donors (EC 1.1.-.-) > With NAD(+) or NADP(+) as acceptor (EC 1.1.1.-)
Rhea reactions: (R,R)-butane-2,3-diol + NAD(+) = (R)-acetoin + NADH + H(+) (RHEA:24340)
Cofactors recorded on its proteins: Zn(2+) (6)

Swiss-Prot proteins (6 in 6 organisms):
- Bacillus subtilis (strain 168): bdhA (O34788)
- Cupriavidus necator (Alcaligenes eutrophus) (Ralstonia eutropha): adh (P14940)
- Cupriavidus necator (strain ATCC 17699 / DSM 428 / KCTC 22496 / NCIMB 10442 / H16 / Stanier 337) (Ralstonia eutropha): adh (Q0KDL6)
- Homo sapiens (Human): SORD (Q00796)
- Neisseria gonorrhoeae (strain ATCC 700825 / FA 1090): budC (Q5FA46)
- Saccharomyces cerevisiae (strain ATCC 204508 / S288c) (Baker's yeast): BDH1 (P39714)
